Reaction: [calmodulin]-L-lysine (MNXM1090303) + S-adenosyl-L-methionine (MNXM1363767) = [calmodulin]-N(6)-methyl-L-lysine (MNXM1090304) + S-adenosyl-L-homocysteine (MNXM1102167)
Not balanced or not checked.
Compounds:
- [calmodulin]-L-lysine (MNXM1090303; rheaG:11360)
- S-adenosyl-L-methionine (MNXM1363767; chebi:59789), C15H23N6O5S, charge 1, SMILES C[S+](CC[C@H]([NH3+])C(=O)[O-])C[C@H]1O[C@@H](N2C=NC3=C2N=CN=C3N)[C@H](O)[C@@H]1O
- [calmodulin]-N(6)-methyl-L-lysine (MNXM1090304; rheaG:11361)
- S-adenosyl-L-homocysteine (MNXM1102167; chebi:57856), C14H20N6O5S, charge 0, SMILES NC1=NC=NC2=C1N=CN2[C@@H]1O[C@H](CSCC[C@H]([NH3+])C(=O)[O-])[C@@H](O)[C@H]1O

The same reaction in each source database:
- Rhea: [calmodulin]-L-lysine + S-adenosyl-L-methionine = [calmodulin]-N(6)-methyl-L-lysine + S-adenosyl-L-homocysteine + H(+)

Names: calmodulin-lysine N-methyltransferase
EC numbers: 2.1.1.60 (calmodulin-lysine N-methyltransferase)
Source identifiers: Rhea 21556
MetaNetX MNXR166157
